Text mining of the figure suggests these Homo sapiens genes: IL17A, IL1B, ERBB2, ERBB3, SP1, MUC5B

Caption: MUC5B gene expression is transcriptionally regulated by various mediators and pathways. (Red) IL1β and IL17A induce MUC5B gene expression by activation of the NFκB cis-site at −2921/−2909 bp in the MUC5B promoter. Direct binding of the NFκB p50 subunit was observed by ChIP in HBE1 cells (). (Orange) PMA activates PKCδ, which signals through Ras to activate MEKK1, which then signals through either a p38 pathway or the JNK pathway to phosphorylate Sp1, which binds to the Sp1 site at −184/−196. The Sp1 cis-site (−144/−122) functions to maintain basal regulation of MUC5B in differentiated HBE cells and in HBE1 cells (). (Purple) NRG1β1 increases MUC5B gene expression in differentiated HBE cells by signaling through the ErbB2/ErbB3 heterodimer receptor, which then signals through three different pathways including p38, ERK1/2, and PI3k. PI3k goes on to activate Akt ().
Paper: CFTR, Mucins, and Mucus Obstruction in Cystic Fibrosis. Silvia M. Kreda, et al. Cold Spring Harb Perspect Med. 2012 Sep;2(9):a009589. PMC3426818, F5
Pathway figure: MUC5B gene expression is transcriptionally regulated by various mediators and pathways
